Relations of Homo sapiens MCMDC2 in Comparative Toxicogenomics Database, through Pathway Commons
Gene-to-gene relations here were derived automatically, often by joining two papers through a shared chemical. They need not mean that one gene acts on the other.

MCMDC2 has its expression controlled by TGFB1 [PMID 30165855].
MCMDC2 is affected by 17beta-estradiol [PMID 30165855]; aflatoxin B1 [PMID 27153756]; aflatoxin M1 [PMID 30928695]; benzo[a]pyrene [PMID 22316170, 27901495]; crocidolite asbestos [PMID 29523930]; formaldehyde [PMID 27664576]; methotrexate [PMID 24449571]; perfluorononanoic acid [PMID 25812627]; perfluorooctane-1-sulfonic acid [PMID 25812627, 33138996]; perfluorooctanoic acid [PMID 25812627]; propanal [PMID 26079696].